Reaction: beta-D-glucopyranosyl abscisate glucohydrolase
KEGG reaction R09723

Equation:
Abscisic acid glucose ester + H2O <=> D-Glucose + Abscisate

Compounds:
H2O (C00001, H2O)
D-Glucose (C00031, C6H12O6)
Abscisate (C06082, C15H20O4)
Abscisic acid glucose ester (C15970, C21H30O9)

Substrate-product pairs:
D-Glucose / Abscisic acid glucose ester (RC00055)
Abscisate / Abscisic acid glucose ester (RC00523)

Pathways:
Carotenoid biosynthesis (map00906)
Biosynthesis of secondary metabolites (map01110)

Enzymes:
beta-D-glucopyranosyl abscisate beta-glucosidase (EC 3.2.1.175)

Orthologs:
beta-D-glucopyranosyl abscisate beta-glucosidase (BG1, K15748): Arabidopsis BGLU18

Cross-references:
RHEA: 31350
